Pathway figure: Plasma and intracellular gelsolin functions
Paper: Exploring the role of gelsolin and high-density lipoproteins in autoimmune diseases: spotlight on rheumatoid arthritis and systemic lupus erythematosus. Julián Pérez-Ocampo, et al. Oxf Open Immunol. 2026;7(1). PMC12910385, F1
Automatic matches of the figure's words to Homo sapiens gene names (unchecked): ACTA1, ACTA2, ACTB, ACTC1, ACTG1, ACTG2, AKT1, RAC1, RAC2, RAC3, RHOG, MTG1, IRF6, MPO, HSPG2, PLCE1, PLCZ1, PLCB1, PLCB2, PLCB3, PLCB4, PLCD1, PLCD3, PLCD4, PLCG1, PLCG2, PRRT2, PRKCA, PRKCB, PRKCD, PRKCE, PRKCG, PRKCH, PRKCI, PRKCQ, PRKCZ, PRKD3, NFKB1, MAPK3, MTOR, FOS, FOSB, JUN, JUNB, JUND

Caption: Plasma and intracellular gelsolin functions. Plasma gelsolin can bind microbial products such as LPS, reducing signaling via pattern recognition receptors (e.g. TLR4) and therefore reducing NF-κB inflammatory responses [16]. Moreover, pGSN can reduce cellular myeloperoxidase activity, diminishing reactive oxygen species production [11]. Furthermore, pGSN binds actin filaments derived from cell death, allowing them to be cleared by the mononuclear phagocytic system [17]. On the other hand, phagocytosis mediated by integrins can modulate cell motility via the GTPase rac [18] as well as several cellular pathways via protein kinase C, resulting in NF-κB and AP-1 translocation to the nucleus and activation of the ERK1/2 and mTOR pathways related to processes such as proliferation, survival, chemotaxis, actin remodeling, muscle contraction, metabolic regulation, and inflammatory epithelial responses, among others [19, 20]. pGSN: plasma gelsolin, LPS: lipopolysaccharide, PRRs: pattern recognition receptors, MPO: myeloperoxidase, ROS: reactive oxygen species, NF-kB: nuclear factor kappa B, GDP/GTP: guanosine di/triphosphate, PLC: phospholipase C, DAG: diacylglycerol, PCK: protein kinase C, AP-1: activator protein 1, ERK1/2: extracellular signal-regulated kinases, mTOR: mammalian target of rapamycin. The figure was partly generated using Servier Medical Art, which was provided by Servier and licensed under an unported creative commons attribution 3.0 license
